Chlorisondamine
Rattus norvegicus, Comparative Toxicogenomics Database, MeSH D002714

Chlorisondamine results in increased expression of mRNA:
- Th (PMID 1714554)

Interactions in context:
- Chlorisondamine inhibits the reaction [Reserpine results in increased expression of NPY mRNA] (PMID 1714554)
- Chlorisondamine promotes the reaction [Reserpine results in increased expression of NPY mRNA] (PMID 1714554)
- Chlorisondamine inhibits the reaction [Reserpine results in decreased expression of PNMT mRNA] (PMID 1714554)
- Chlorisondamine inhibits the reaction [Yohimbine results in increased expression of REN protein] (PMID 6323192)
- Chlorisondamine inhibits the reaction [Reserpine results in increased expression of TH mRNA] (PMID 1714554)
- Chlorisondamine promotes the reaction [Reserpine results in increased expression of TH mRNA] (PMID 1714554)

Effects on cell and tissue processes:
- Chlorisondamine inhibits the reaction [Pergolide results in decreased regulation of blood pressure], in Tail, Arteries (PMID 6707926)
